Staphylococcus aureus N315 (BioModels MODEL2007150001): Fructose and mannose metabolism
Organism: Staphylococcus aureus
19 reactions and 16 genes.
The model assigns no subsystems; reactions are grouped by the KEGG pathway of their KEGG reaction, so a group may be only a fragment of its pathway.

- D-Sorbitol + NAD+ <-> D-Fructose + NADH + H+ in the cytosol. D-Glucitol:NAD+ 2-oxidoreductase (EC 1.1.1.14, 1.1.1.15), encoded by SA0239 or SA0240. KEGG R00875.
- ATP + D-Fructose <-> ADP + beta-D-Fructose 6-phosphate in the cytosol. ATP:D-fructose 6-phosphotransferase (EC 2.7.1.1, 2.7.1.4), encoded by SA1845. KEGG R00867.
- D-Mannitol 1-phosphate + NAD+ <-> beta-D-Fructose 6-phosphate + NADH in the cytosol. D-Mannitol-1-phosphate:NAD+ 5-oxidoreductase (EC 1.1.1.17), encoded by SA1963. KEGG R02703.
- ATP + beta-D-Fructose 6-phosphate <-> ADP + beta-D-Fructose 1,6-bisphosphate in the cytosol. 6-phosphofructokinase (EC 2.7.1.11), encoded by SA1521. KEGG R04779.
- ATP + D-Fructose 1-phosphate <-> ADP + beta-D-Fructose 1,6-bisphosphate in the cytosol. ATP:D-fructose-1-phosphate 6-phosphotransferase (EC 2.7.1.56), encoded by SA0654. KEGG R02071.
- beta-D-Fructose 1,6-bisphosphate + H2O <-> beta-D-Fructose 6-phosphate + Orthophosphate in the cytosol. D-fructose 1,6-diphosphatase (EC 3.1.3.11), encoded by SA2304. KEGG R04780.
- D-Mannose 6-phosphate <-> beta-D-Fructose 6-phosphate in the cytosol. D-mannose-6-phosphate aldose-ketose-isomerase (EC 5.3.1.8), encoded by SA1945 or SA2435. KEGG R01819.
- beta-D-Fructose 1,6-bisphosphate <-> Glycerone phosphate + D-Glyceraldehyde 3-phosphate in the cytosol. 1,6-Diphosphofructose aldolase (EC 4.1.2.13), encoded by SA1927 or SA2399. KEGG R01070.
- D-Fructose 1-phosphate <-> Glycerone phosphate + D-Glyceraldehyde in the cytosol. D-Fructose 1-phosphate D-glyceraldehyde-3-phosphate-lyase (EC 4.1.2.13), encoded by SA1927 or SA2399. KEGG R02568.
- D-Glyceraldehyde 3-phosphate <-> Glycerone phosphate in the cytosol. D-Glyceraldehyde-3-phosphate ketol-isomerase (EC 5.3.1.1), encoded by SA0729. KEGG R01015.
- Protein N(pi)-phospho-L-histidine + D-Fructose <-> Protein histidine + D-Fructose 1-phosphate in the cytosol. Protein-N(pai)-phosphohistidine:sugar N(pai)-phosphotransferase (EC 2.7.1.202), encoded by SA0655 or SA2434. KEGG R03232.
- Protein N(pi)-phospho-L-histidine + D-Mannose <-> Protein histidine + D-Mannose 6-phosphate in the cytosol. Protein-N(pai)-phosphohistidine:sugar N(pai)-phosphotransferase (EC 2.7.1.191), no gene assigned. KEGG R02630.
- D-Mannose 6-phosphate <-> D-Mannose 1-phosphate in the cytosol. D-Mannose 6-phosphate 1,6-phosphomutase (EC 5.4.2.8), no gene assigned. KEGG R01818.
- GTP + D-Mannose 1-phosphate <-> Diphosphate + GDP-mannose in the cytosol. GTP:alpha-D-mannose-1-phosphate guanylyltransferase (EC 2.7.7.13), no gene assigned. KEGG R00885.
- GDP + D-Mannose 1-phosphate <-> Orthophosphate + GDP-mannose in the cytosol. GDP:D-mannose-1-phosphate guanylyltransferase (EC 2.7.7.22), no gene assigned. KEGG R00883.
- Protein N(pi)-phospho-L-histidine + Mannitol <-> Protein histidine + D-Mannitol 1-phosphate in the cytosol. Protein-N(pai)-phosphohistidine:sugar N(pai)-phosphotransferase (EC 2.7.1.197), encoded by SA1960 or SA1962. KEGG R02704.
- Protein N(pi)-phospho-L-histidine + L-Sorbose <-> Protein histidine + Sorbose 1-phosphate in the cytosol. Protein-N(pai)-phosphohistidine:sugar N(pai)-phosphotransferase (EC 2.7.1.206), no gene assigned. KEGG R04076.
- Protein N(pi)-phospho-L-histidine + D-Sorbitol <-> Protein histidine + Sorbitol 6-phosphate in the cytosol. Protein-N(pai)-phosphohistidine:sugar N(pai)-phosphotransferase (EC 2.7.1.198), no gene assigned. KEGG R05820.
- beta-D-Fructose 2-phosphate + H2O <-> D-Fructose + Orthophosphate in the cytosol. D-Fructose 2-phosphate phosphatase (EC 3.1.3.-), no gene assigned. KEGG R00872.

Genes: SA0239, SA0240, SA1963, SA1521, SA1845, SA0654, SA1960, SA1962, SA0655, SA2434, SA2304, SA1927, SA2399, SA0729, SA1945, SA2435